Complex: Cntnap2-Kcnab2 complex
Species: Rattus norvegicus
Database: CORUM
Description: Caspr2, a new member of the neurexin superfamily, is localized at the juxtaparanodes of myelinated axons and specifically associates with Kv1.1, Kv1.2, and their Kvb2 subunit. Since Caspr2/Cntnap2 from rat was not available in the UniProt database at the time of annotation, the orthologous protein from mouse was used.
Synonyms: Caspr2-Kvb2 complex
Functions: juxtaparanode region of axon
Cell line: rat brain; optic nerve
Purification: coimmunoprecipitation
Reference: PMID 10624965

Subunits (2):
- Kcnab2 (potassium voltage-gated channel subfamily A regulatory beta subunit 2): Voltage-gated potassium channel subunit beta-2
- Cntnap2 (contactin associated protein 2): Contactin-associated protein-like 2
